Type: protein
Organism: Homo sapiens

Targets:
- [this protein] up-regulates the quantity of 17beta-estradiol (small molecule) by chemical modification. PMID 16166196
- [this protein] up-regulates the quantity of androst-5-ene-3beta,17beta-diol (small molecule) by chemical modification. PMID 30943210
- [this protein] up-regulates the quantity of estrone (small molecule) by chemical modification. PMID 16166196
- [this protein] up-regulates the quantity of testosterone (small molecule) by chemical modification. PMID 16166196

Regulator: HSD17B11
Identifier: Q8NBQ5
Protein name: Estradiol 17-beta-dehydrogenase 11